Curated chemical-gene interactions, Comparative Toxicogenomics Database
Organism: Homo sapiens

The compound results in decreased activity of protein:
- ADRA2A (PMID 21251949)

The compound results in increased expression of protein:
- BCL2 (PMID 39489475)

The compound results in decreased susceptibility to protein:
- CGB3 (PMID 16085667)

Interactions in context:
- the compound inhibits the reaction [CGB3 protein results in increased abundance of Progesterone] (PMID 16085667)
- Yohimbine inhibits the reaction [the compound inhibits the reaction [CGB3 protein results in increased abundance of Progesterone]] (PMID 16085667)
- Yohimbine inhibits the reaction [the compound results in decreased susceptibility to CGB3 protein] (PMID 16085667)
- the compound inhibits the reaction [SLC22A2 protein results in increased uptake of 4-(4-dimethylaminostyryl)-1-methylpyridinium] (PMID 21599003)

Effects on cell and tissue processes:
- the compound results in increased cellular response to DNA damage stimulus, in HCT116 Cells (PMID 19591892)
- the compound results in increased positive regulation of apoptotic process, in Bone Marrow, Tumor Cells, Cultured, Spheroids, Cellular (PMID 39489475)

Compound: amitraz (MeSH C014983)
